Junctional sarcoplasmic reticulum protein 1 (gene JSRP1, UniProt Q96MG2, HMDBP07748, locus 19p13.3); also called JP-45, Junctional-face membrane protein of 45 kDa homolog

Organism: Homo sapiens
Location: Endoplasmic reticulum membrane; Sarcoplasmic reticulum membrane
General function: Translation, ribosomal structure and biogenesis
Specific function: May function as a regulator of the voltage-sensitive calcium channel CACNA1S. May regulate CACNA1S membrane targeting and activity. May function in excitation/contraction coupling in muscle cells

Associated metabolites
Calcium; ryanodine

References
PMID 14702039, PMID 15489334